Eef1a1 (MGI:MGI:1096881)
GO-CAM causal activity model. Organism: Mus musculus.

Annotated activities:
- Eef1a1 has protein binding; input Syne1 [physical interaction: PMID 21689717]
- Eef1a1 has protein binding; input Eif4g2 [physical interaction: PMID 21689717]
- Eef1a1 has protein binding; input Myh8 [physical interaction: PMID 21689717]
- Eef1a1 has protein binding [physical interaction: PMID 21689717]
- Eef1a1 has protein binding; input Dst [physical interaction: PMID 21689717]
- Eef1a1 has protein binding; input Macf1 [physical interaction: PMID 21689717]
- Eef1a1 has protein binding; input Gpsm1 [physical interaction: PMID 21689717]
- Eef1a1 has protein binding; input Ift172 [physical interaction: PMID 21689717]
- Eef1a1 has protein binding; input Ina [physical interaction: PMID 21689717]
- Eef1a1 has protein binding; input Mcm9 [physical interaction: PMID 21689717]
- Eef1a1 has protein binding; input Heatr5b [physical interaction: PMID 21689717]
Other statements:
- Eef1a1 (located in cytoplasm (part of CNS neuron (sensu Vertebrata))) [direct assay: PMID 15013623]
- Eef1a1 (located in plasma membrane) [direct assay: PMID 21689717]